procymidone
Caenorhabditis elegans, Comparative Toxicogenomics Database, MeSH C035988

Effects on cell and tissue processes:
- procymidone results in decreased hatching, in Ovum (PMID 26987796)
